FGF12: innate immunity interactions
Curated in InnateDB. Organism: Homo sapiens.

APP physically associates with FGF12 (physical association). protein array, PMID 21832049